Reaction: 5'-hydroxyomeprazole (MNXM10267) [side 1] = 5'-hydroxyomeprazole (MNXM10267) [side 2]
Mass and charge balanced. Transport between compartments.

The same reaction in each source database:
- BiGG: 5homeprazole c [cytosol] = 5homeprazole c [extracellular]
- BiGG: 5homeprazole c [model boundary] = 5homeprazole c [extracellular]
- VMH: 5 hydroxy omeprazole [extracellular] => 5 hydroxy omeprazole [cytosol]

Names: Xenobiotic transport; 5 hydroxy omeprazole exchange

Source identifiers: BiGG 5HOMEPRAZOLEte, BiGG EX_5homeprazole_e, VMH 5HOMEPRAZOLEte
MetaNetX MNXR95079
